Regulon: sirR regulon
Species: Mycobacterium tuberculosis H37Rv
Database: CoryneRegNet 7
Regulator gene: Rv2788, transcriptional repressor SirR

Activated targets (1):
- Rv3848, transmembrane protein: site CGTTGTCGACG, experimental (Minch et al. 2015), PMID 25581030

Repressed targets (1):
- nrdF1 (Rv1981c), ribonucleoside-diphosphate reductase subunit beta NrdF1: site ATGCCGCTGTTG, experimental (Minch et al. 2015), PMID 25581030
